HGS: innate immunity interactions
Curated in InnateDB. Organism: Homo sapiens.

- APP interacts with HGS (physical association). protein array, PMID 21832049
- HGS physically interacts with MAP3K7 (physical interaction). anti tag coimmunoprecipitation, kidney cell line, PMID 11397816; pull down, PMID 11397816